EC 1.14.14.169: eupatolide synthase (BRENDA)
Class: Oxidoreductases > Acting on paired donors, with incorporation or reduction of molecular oxygen > With reduced flavin or flavoprotein as one donor, and incorporation of one atom of oxygen into the other donor
Synonyms: CYP71DD6, HaES
BRENDA pathways: sesquiterpene lactone biosynthesis

Protein:
- Helianthus annuus [Frey 2018]

Natural substrates and products:
- 8beta-hydroxygermacra-1(10),4,11(13)-trien-12-oate + [reduced NADPH-hemoprotein reductase] + O2 -> eupatolide + [oxidized NADPH-hemoprotein reductase] + 2 H2O (overall reaction. The product 6alpha,8beta-dihydroxygermacra-1(10),4,11(13)-trien-12-oate spontaneously lactonizes to eupatolide); Helianthus annuus [Frey 2018]

Substrates and products:
- 8beta-hydroxygermacra-1(10),4,11(13)-trien-12-oate + [reduced NADPH-hemoprotein reductase] + O2 -> 6alpha,8beta-dihydroxygermacra-1(10),4,11(13)-trien-12-oate + [oxidized NADPH-hemoprotein reductase] + H2O (6alpha,8beta-dihydroxygermacra-1(10),4,11(13)-trien-12-oate spontaneously lactonizes to eupatolide); Helianthus annuus [Frey 2018]

Cofactors:
- cytochrome P-450 (heme-thiolate protein); Helianthus annuus [Frey 2018]

Names used:
- CYP71DD6; Helianthus annuus [Frey 2018]
- HaES; Helianthus annuus [Frey 2018]

References:
[Frey 2018] Frey, M.; Schmauder, K.; Pateraki, I.; Spring, O. Biosynthesis of eupatolide-A metabolic route for sesquiterpene lactone formation involving the P450 enzyme CYP71DD6 (2018), ACS Chem. Biol., 13, 1536-1543 .